BioModels MODEL1202170000: Nazaret2008_Dynnik1980_CarbohydrateEnergyMetabolism

Organism: Homo sapiens
Publication: PMID 18304584, PMID 6445762

This model is from the article:
An old paper revisited: ‘‘A mathematical model of carbohydrate energy metabolism. Interaction between glycolysis, the Krebs cycle and the H-transporting shuttles at varying ATPases load’’ by V.V. Dynnik, R. Heinrich and E.E. Sel’kov
Nazaret C, Mazat JP. J Theor Biol 2008 Jun;252(3):520-9. 18304584 ,
Abstract:
We revisit an old Russian paper by V.V. Dynnik, R. Heinrich and E.E. Sel’kov (1980a, b) describing: ‘‘A mathematical model of carbohydrate energy metabolism. Interaction between glycolysis, the Krebs cycle and the H-transporting shuttles at varying ATPases load’’. We analyse the model mathematically and calculate the control coefficients as a function of ATPase loads. We also evaluate the structure of the metabolic network in terms of elementary flux modes. We show how this model can respond to an ATPase load as well as to the glucose supply. We also show how this simple model can help in understanding the articulation between the major blocks of energetic metabolism, i.e. glycolysis, the Krebs cycle and the H-transporting shuttles.
Note: "dynnik_v1.xml":
created directly from "heinrich.sci" model file provided by Christine Nazaret
IDs changed to as per the paper
initial conditions set to steady state
results of Fig. 3 may be reproduced by running a a parameter scan over b15 in COPASI
"dynnik_v2.xml":
rescaled species such as s2_e1 = s2 * e1 are introduced whose evolution may be described through reaction participation, rather than via ODEs
original variables are retained as global parameters


Species
- GAP: symbol s1; initial 0.1; CHEBI:58027; KEGG C00661
- aGP: symbol s2_e1; initial 0.5; CHEBI:57597; KEGG C00093
- 13DPG: symbol s3_e2; initial 0.5; CHEBI:57604; KEGG C00236
- Pyr: symbol s4_e3; initial 0.01; CHEBI:15361; KEGG C00022
- Lac: symbol s5_e4; initial 0.01; CHEBI:16651; KEGG C00186
- ATP: symbol a3_e5; initial 3.2; CHEBI:30616; KEGG C00002
- AMP: symbol a1_e5; initial 0.4; CHEBI:456215; KEGG C00020
- NADc: symbol r1_e6; initial 0.1; CHEBI:57540; KEGG C00003
- NADHm: symbol n2_e7; initial 0.002; CHEBI:57945; KEGG C00004
- Oxa: symbol i1_e8; initial 0.01; CHEBI:16452; KEGG C00036
- Mal: symbol i2_e8; initial 0.01; CHEBI:15589; KEGG C00149
- CoASAc: symbol c2_e9; initial 0.01; CHEBI:57288; KEGG C00024
- ADP: symbol a2; initial 0.1; fixed; CHEBI:456216; KEGG C00008
- NADHc: symbol r2; initial 0.5; fixed; CHEBI:57945; KEGG C00004
- NADm: symbol n1; initial 0.99; fixed; CHEBI:57540; KEGG C00003
- CoA: symbol c1; initial 0.95; fixed; CHEBI:57287; KEGG C00010
- Cit: symbol i3; initial 0.9; fixed; CHEBI:16947; KEGG C00158

Reactions
1. v1 (biochemical reaction): 2 ATP <=> 2 GAP + 2 ADP
   modifier: AMP (raises the rate)
   rate = cell * a3_e5 * b1 * (w + a1_e5 / (e5 * m0)) / (e5 * (m1 + a3_e5 / e5) * (a1_e5 / (e5 * m0) + 1))
   with b1 = 1, m0 = 0.003, m1 = 0.1, w = 0.1
   glycolytic reaction
2. v2 (biochemical reaction): GAP + NADHc <=> aGP + NADc
   rate = cell * b2 * (r2 * s1 - d2 * r1_e6 * s2_e1 / (e1 * e6))
   with b2 = 20, d2 = 0.1
   cytoplasmic alpha-glycerophosphate reaction of H-transporter
3. v3 (biochemical reaction): GAP + NADc <=> 13DPG + NADHc
   rate = cell * b3 * (r1_e6 * s1 / e6 - d3 * r2 * s3_e2 / e2)
   with b3 = 10, d3 = 25
   glycolytic reaction
4. v4 (biochemical reaction): 13DPG => (nothing)
   rate = cell * b4 * s3_e2 / e2
   with b4 = 0.01
   glycolytic intermediate efflux
5. v5 (biochemical reaction): 13DPG + 2 ADP <=> Pyr + 2 ATP
   rate = cell * a2 * b5 * s3_e2 / e2
   with b5 = 10
   glycolytic reaction
6. v6 (biochemical reaction): Pyr + NADHc <=> Lac + NADc
   rate = cell * b6 * (r2 * s4_e3 / e3 - d6 * r1_e6 * s5_e4 / (e4 * e6))
   with b6 = 200, d6 = 0.003
   glycolytic reaction
7. v7 (biochemical reaction): aGP + NADm <=> GAP + NADHm
   rate = cell * b7 * n1 * s2_e1 / e1
   with b7 = 25
   mitochondrial alpha-glycerophosphate reaction of H-transporter
8. v8 (biochemical reaction): Pyr + CoA + NADm <=> NADHm + CoASAc
   rate = cell * b8 * c1 * n1 * s4_e3 / e3
   with b8 = 3
   pyruvate dehydrogenase
9. v9 (biochemical reaction): Mal + NADm <=> NADHm + Oxa
   rate = cell * b9 * (i2_e8 * n1 / e8 - d9 * i1_e8 * n2_e7 / (e7 * e8))
   with b9 = 100, d9 = 25
   Krebs cycle
10. v10 (biochemical reaction): Oxa + CoASAc <=> Cit + CoA
   rate = cell * b10 * c2_e9 * i1_e8 / (e8 * e9)
   with b10 = 5
   Krebs cycle
11. v11 (biochemical reaction): Cit + 3 NADm <=> 3 NADHm + Mal
   rate = cell * b11 * i3 * n1
   with b11 = 3
   Krebs cycle
12. v12 (biochemical reaction): Pyr => (nothing)
   rate = cell * b12 * s4_e3 / e3
   with b12 = 0.1
   glycolytic intermediate efflux
13. v13 (biochemical reaction): Lac => (nothing)
   rate = cell * b13 * s5_e4 / e4
   with b13 = 0.1
   glycolytic intermediate efflux
14. v14 (biochemical reaction): aGP => (nothing)
   rate = cell * b14 * s2_e1 / e1
   with b14 = 0.5
   alpha-glycerophosphate efflux
15. v15 (biochemical reaction): ATP <=> ADP
   rate = cell * a3_e5 * b15 / (e5 * (m15 + a3_e5 / e5))
   with b15 = 1, m15 = 0.1
   total ATPase reaction
16. v16 (biochemical reaction): NADHm + 3 ADP <=> 3 ATP + NADm
   rate = cell * a2 * b16 * n2_e7 / (e7 * (a2 + m16) * (m16p + n2_e7 / e7))
   with b16 = 5, m16 = 0.1, m16p = 0.1
   oxidative phosphorylation
17. v17 (biochemical reaction): NADm <=> NADHm
   rate = cell * b17 * n1
   with b17 = 0.01
   NADH dehydrogenase
18. v18 (biochemical reaction): ATP + AMP <=> 2 ADP
   rate = cell * (-b18) * (a2^2 * d18 - a1_e5 * a3_e5 / e5^2)
   with b18 = 100, d18 = 1
   adenylate kinase

Rules and equations
- a2 = 1 - a3_e5 / e5 - a1_e5 / e5
- r2 = 1 - r1_e6 / e6
- n1 = 1 - n2_e7 / e7
- c1 = 1 - c2_e9 / e9
- i3 = 1 - i2_e8 / e8 - i1_e8 / e8
- s2 = s2_e1 / e1
- s3 = s3_e2 / e2
- s4 = s4_e3 / e3
- s5 = s5_e4 / e4
- a3 = a3_e5 / e5
- a1 = a1_e5 / e5
- r1 = r1_e6 / e6
- n2 = n2_e7 / e7
- i1 = i1_e8 / e8
- i2 = i2_e8 / e8
- c2 = c2_e9 / e9

Parameters
e1 = 1; e2 = 1; e3 = 1; e4 = 1; e5 = 4; e6 = 0.2; e7 = 0.2; e8 = 0.2; e9 = 0.2